HIS7, imidazoleglycerol-phosphate synthase (Saccharomyces cerevisiae S288c)
============================================================

Lipid-related gene in the LIPID MAPS Proteome Database (LMP007356). Gene ID 852550. UniProt P33734.

Synonyms: -
EC Number: 2.4.2.-
KEGG pathways: Biosynthesis of amino acids; Biosynthesis of secondary metabolites; Histidine biosynthesis, PRPP => histidine; Histidine metabolism; Metabolic pathways
BioCyc pathways: histidine biosynthesis
GO function: glutaminase activity (IDA); imidazoleglycerol-phosphate synthase activity (IDA); oxo-acid-lyase activity (IEA)
GO process: glutamine metabolic process (IEA); histidine biosynthetic process (IMP); response to stress (IEA)
GO component: cytoplasm (IEA); intracellular (TAS)
Domains: Aldolase-type TIM barrel; Class I glutamine amidotransferase-like; Glutamine amidotransferase; Histidine biosynthesis; Histidine biosynthesis, HisF; Imidazole glycerol phosphate synthase HisHF; Imidazole glycerol phosphate synthase, subunit H; Ribulose-phosphate binding barrel